Ortholog: casbene synthase
KEGG ortholog K12929
EC: 4.2.3.8

[Reactions catalysed]
Geranylgeranyl diphosphate <=> Casbene + Diphosphate (R02064)

[Pathways]
Diterpenoid biosynthesis (map00904)
Metabolic pathways (map01100)
Biosynthesis of secondary metabolites (map01110)

[Functional classification]
Enzymes > 4. Lyases > 4.2  Carbon-oxygen lyases > 4.2.3  Acting on phosphates > 4.2.3.8  casbene synthase

[Cross-references]
GO: 0050449

[References]
Hill AM et al. High level expression of Ricinus communis casbene synthase in Escherichia coli and characterization of the recombinant enzyme. Arch Biochem Biophys 336:283-9 (1996) PMID:8954576
